cadaverine biosynthesis

Organism: Escherichia coli K-12 MG1655
Source: EcoCyc 27.1

Reaction steps:
1. H+ + L-lysine => CO2 + cadaverine (EC 4.1.1.18; LYSDECARBOX-RXN)
   enzyme: lysine decarboxylase, encoded by ldcC (b0186); cofactors: pyridoxal 5'-phosphate; inhibited by ppGpp, pppGpp, putrescine, spermidine; evidence: experimental, PMID 6767710, 6349639, 9339543, 9226257, 9534244, 21957966
   enzyme: lysine decarboxylase, encoded by cadA (b4131); cofactors: pyridoxal 5'-phosphate; inhibited by ppGpp, 6-aminohexanoate (competitive); Km L-lysine 420 µM, L-lysine 2000 µM; kcat L-lysine 30 /s; evidence: experimental, PMID 17209032, 6767710, 16301313, 21494223, 21278708, 21957966. Note: The enzyme was first studied in E. coli B [PMID 13208257, 13218704, 6353151, 4908533, 4590109, 4204273]. Data reported in [PMID 3887985] was obtained using the E. coli MRE600 strain (which is not a K-12 strain).

Genes (2): ldcC, cadA

Identifier: PWY0-1601
Synonyms: acid resistance system 4; L-lysine-dependent acid resistance
Pathway class: Acid Resistance; Amines and Polyamines Biosynthesis
Part of: superpathway of polyamine biosynthesis I
Linked pathways: cadaverine -> lysine:cadaverine antiporter; L-lysine -> lysine:cadaverine antiporter
Evidence: experimental

Summary:
Under conditions of anaerobiosis and phosphate starvation (believed to reflect conditions in the gut), E. coli converts glucose to weak organic acids which, though they are excreted, can reenter the cell and cause bactericidal acid stress even at only moderately acidic pH. Acid resistance system 4 (AR4) is the lysine-dependent acid resistance system which allows for the survival of E. coli under these conditions when lysine is available. AR4 couples the transport activity of a lysine:cadaverine antiporter, CadB, with lysine decarboxylase, CadA. CadB functions by exchanging external lysine for internal cadaverine. Lysine is imported into the cell through CadB. Within the cell, lysine is decarboxylated by CadA to cadaverine, releasing CO2 and replacing it with a proton. Cadaverine is then exported through CadB. This effectively consumes protons within the cytoplasm, raising the pH. The glutamate-dependent acid resistance system (AR2) is also able to provide acid resistance to E. coli growing under conditions of anaerobiosis and phosphate starvation, but to a slightly lesser degree than AR4, possibly due to the different pH optimums of their respective decarboxylase enzymes [PMID 17209032]. AR2 is more efficient than AR3 or AR4 as a mediator of acid resistance at low pH [PMID 15494746].
